One subsystem of Feist2007_EcMetabol_flux2 (BioModels MODEL3023641273), a genome-scale metabolic model of Escherichia coli: 131 reactions and 67 genes.

- 2 3 Cyclic UMP + H2O -> 3 UMP + H in the periplasm. 2 3 cyclic nucleotide phosphodiesterase UMP periplasm (EC 3.1.4.16), encoded by cpdB.
- 3 UMP + H2O -> Phosphate + Uridine in the periplasm. 3 nucleotidase UMP periplasm (EC 3.1.3.6), encoded by cpdB.
- 2 3 Cyclic CMP + H2O -> 3 cmp + H in the periplasm. 2 3 cyclic nucleotide phosphodiesterase CMP periplasm (EC 3.1.4.16), encoded by cpdB.
- 3 cmp + H2O -> Cytidine + Phosphate in the periplasm. 3 nucleotidase CMP periplasm (EC 3.1.3.6), encoded by cpdB.
- 2 3 Cyclic AMP + H2O -> 3 AMP + H in the periplasm. 2 3 cyclic nucleotide phosphodiesterase AMP periplasm (EC 3.1.4.16), encoded by cpdB.
- 3 AMP + H2O -> Adenosine + Phosphate in the periplasm. 3 nucleotidase AMP periplasm (EC 3.1.3.6), encoded by cpdB.
- 2 3 Cyclic GMP + H2O -> 3 GMP + H in the periplasm. 2 3 cyclic nucleotide phosphodiesterase GMP periplasm (EC 3.1.4.16), encoded by cpdB.
- 3 GMP + H2O -> Guanosine + Phosphate in the periplasm. 3 nucleotidase GMP periplasm (EC 3.1.3.6), encoded by cpdB.
- AMP + ATP <-> 2 ADP in the cytosol. adenylate kinase (EC 2.7.4.3), encoded by adk.
- AMP + GTP <-> ADP + GDP in the cytosol. adentylate kinase GTP (EC 2.7.4.10, 2.7.4.4), encoded by adk.
- ATP -> cAMP + Diphosphate in the cytosol. adenylate cyclase (EC 4.6.1.1), encoded by cyaA.
- cAMP + H2O -> AMP + H in the cytosol. 3 5 cyclic nucleotide phosphodiesterase (EC 3.1.4.17), encoded by dosP.
- ADPribose + H2O -> AMP + 2 H + alpha D Ribose 5 phosphate in the cytosol. ADPribose diphosphatase (EC 3.6.1.13), encoded by nudE.
- AMP + H2O -> Adenine + alpha D Ribose 5 phosphate in the cytosol. AMP nucleosidase (EC 3.2.2.4), encoded by amn.
- Adenine + H + H2O -> Hypoxanthine + Ammonium in the cytosol. adenine deaminase (EC 3.5.4.2), encoded by adeD.
- H2O + Hypoxanthine + NAD+ -> H + Nicotinamide adenine dinucleotide reduced + Xanthine in the cytosol. hypoxanthine dehydrogenase (EC 1.17.1.4), encoded by xdhA and xdhB and xdhC.
- Phosphate + Xanthosine <-> alpha D Ribose 1 phosphate + Xanthine in the cytosol. purine nucleoside phosphorylase Xanthosine (EC 2.4.2.1), encoded by xapA.
- Adenosine + Phosphate <-> Adenine + alpha D Ribose 1 phosphate in the cytosol. purine nucleoside phosphorylase Adenosine (EC 2.4.2.1), encoded by deoD.
- Adenine + 5 Phospho alpha D ribose 1 diphosphate -> AMP + Diphosphate in the cytosol. adenine phosphoribosyltransferase (EC 2.4.2.7), encoded by apt.
- Deoxyadenosine + Phosphate <-> 2 Deoxy D ribose 1 phosphate + Adenine in the cytosol. purine nucleoside phosphorylase Deoxyadenosine (EC 2.4.2.1), encoded by deoD.
- Deoxyuridine + Phosphate <-> 2 Deoxy D ribose 1 phosphate + Uracil in the cytosol. deoxyuridine phosphorylase (EC 2.4.2.1, 2.4.2.2, 2.4.2.3), encoded by deoA or deoD.
- Deoxyguanosine + Phosphate <-> 2 Deoxy D ribose 1 phosphate + Guanine in the cytosol. purine nucleoside phosphorylase Deoxyguanosine (EC 2.4.2.1), encoded by xapA or deoD.
- Deoxyinosine + Phosphate <-> 2 Deoxy D ribose 1 phosphate + Hypoxanthine in the cytosol. purine nucleoside phosphorylase Deoxyinosine (EC 2.4.2.1), encoded by xapA or deoD.
- Phosphate + Thymidine <-> 2 Deoxy D ribose 1 phosphate + Thymine in the cytosol. thymidine phosphorylase (EC 2.4.2.4), encoded by deoA. Closed in the default model.
- Hypoxanthine + 5 Phospho alpha D ribose 1 diphosphate -> IMP + Diphosphate in the cytosol. hypoxanthine phosphoribosyltransferase Hypoxanthine (EC 2.4.2.8), encoded by gpt or hpt.
- H2O + IMP -> Inosine + Phosphate in the cytosol. 5 nucleotidase IMP (EC 3.1.3.5), encoded by umpG.
- H2O + Inosine -> Hypoxanthine + D Ribose in the cytosol. Inosine hydrolase (EC 3.2.2.8), encoded by rihC.
- Inosine + Phosphate <-> Hypoxanthine + alpha D Ribose 1 phosphate in the cytosol. purine nucleoside phosphorylase Inosine (EC 2.4.2.1), encoded by xapA or deoD.
- Guanosine + Phosphate <-> Guanine + alpha D Ribose 1 phosphate in the cytosol. purine nucleoside phosphorylase Guanosine (EC 2.4.2.1), encoded by xapA or deoD.
- Guanine + H + H2O -> Ammonium + Xanthine in the cytosol. guanine deaminase (EC 3.5.4.3), encoded by guaD.
- H2O + NAD+ + Xanthine -> H + Nicotinamide adenine dinucleotide reduced + Urate in the cytosol. xanthine dehydrogenase (EC 1.1.1.204), encoded by xdhA and xdhB and xdhC.
- 5 Phospho alpha D ribose 1 diphosphate + Xanthine -> Diphosphate + Xanthosine 5 phosphate in the cytosol. xanthine phosphoribosyltransferase (EC 2.4.2.22), encoded by gpt.
- H2O + Xanthosine 5 phosphate -> Phosphate + Xanthosine in the cytosol. 5 nucleotidase XMP (EC 3.1.3.5), encoded by umpG.
- H2O + Xanthosine -> D Ribose + Xanthine in the cytosol. Xanthosine hydrolase (EC 3.2.2.8), encoded by rihC.
- Guanine + 5 Phospho alpha D ribose 1 diphosphate -> GMP + Diphosphate in the cytosol. guanine phosphoribosyltransferase (EC 2.4.2.8), encoded by gpt or hpt.
- ATP + GMP <-> ADP + GDP in the cytosol. guanylate kinase GMPATP (EC 2.7.4.8), encoded by gmk.
- GMP + H2O -> Guanosine + Phosphate in the cytosol. 5 nucleotidase GMP (EC 3.1.3.5), encoded by umpG.
- ATP + Guanosine -> ADP + GMP + H in the cytosol. guanosine kinase (EC 2.7.1.73), encoded by gsk.
- Phosphate + Uridine <-> alpha D Ribose 1 phosphate + Uracil in the cytosol. pyrimidine nucleoside phosphorylase uracil (EC 2.4.2.2), encoded by udp.
- 5 Phospho alpha D ribose 1 diphosphate + Uracil -> Diphosphate + UMP in the cytosol. uracil phosphoribosyltransferase (EC 2.4.2.9), encoded by upp.
- H2O + UMP -> Phosphate + Uridine in the cytosol. 5 nucleotidase UMP (EC 3.1.3.5), encoded by yjjG or umpG.
- GTP + Uridine -> GDP + H + UMP in the cytosol. uridine kinase GTPUridine (EC 2.7.1.48), encoded by udk.
- ATP + UMP <-> ADP + UDP in the cytosol. UMP kinase (EC 2.7.4.14), encoded by cmk or pyrH.
- ATP + Inosine -> ADP + H + IMP in the cytosol. insosine kinase (EC 2.7.1.73), encoded by gsk.
- P1 P4 Bis 5 adenosyl tetraphosphate + H2O -> 2 ADP + 2 H in the cytosol. Ap4A hydrolase (EC 3.6.1.41), encoded by apaH.
- P1 P5 Bis 5 adenosyl pentaphosphate + H2O -> ADP + ATP + 2 H in the cytosol. Ap5A hydrolase (EC 3.6.1.61), encoded by apaH.
- ATP + H + H2O -> ITP + Ammonium in the cytosol. ATP amine hydrolysis spontaneous (EC 3.5.4.17, 3.5.4.18), spontaneous (no gene).
- AMP + ITP <-> ADP + IDP in the cytosol. adentylate kinase ITP, encoded by adk.
- H2O + ITP -> H + IDP + Phosphate in the cytosol. nucleoside triphosphatase ITP (EC 3.6.1.15), encoded by yjjX or rsgA.
- H2O + ITP -> H + IMP + Diphosphate in the cytosol. Nucleoside triphosphate pyrophosphorylase itp (EC 3.6.1.19), encoded by rdgB.
- CMP + H2O -> Cytosine + alpha D Ribose 5 phosphate in the cytosol. CMP nucleosidase (EC 3.2.2.10), no gene assigned.
- Cytosine + H + H2O -> Ammonium + Uracil in the cytosol. Cytosine deaminase (EC 3.5.4.1), encoded by codA.
- ATP + CMP <-> ADP + CDP in the cytosol. cytidylate kinase CMP (EC 2.7.4.14), encoded by cmk.
- ATP + CDP <-> ADP + CTP in the cytosol. nucleoside diphosphate kinase ATPCDP (EC 2.7.4.6), encoded by adk or ndk.
- CTP + H2O -> CDP + H + Phosphate in the cytosol. nucleoside triphosphatase CTP (EC 3.6.1.15), encoded by rsgA.
- CDP + Reduced thioredoxin -> dCDP + H2O + Oxidized thioredoxin in the cytosol. ribonucleoside diphosphate reductase CDP (EC 1.17.4.1), encoded by ((nrdA and nrdB) and trxC) or ((nrdA and nrdB) and trxA).
- ATP + dCMP <-> ADP + dCDP in the cytosol. cytidylate kinase dCMP (EC 2.7.4.14), encoded by cmk.
- ATP + dCDP <-> ADP + dCTP in the cytosol. nucleoside diphosphate kinase ATPdCDP (EC 2.7.4.6), encoded by ndk or adk.
- dCTP + H + H2O -> dUTP + Ammonium in the cytosol. dCTP deaminase (EC 3.5.4.13), encoded by dcd.
- dUTP + H2O -> dUMP + H + Diphosphate in the cytosol. dUTP diphosphatase (EC 3.6.1.23), encoded by nudI or dut.
- dUMP + H2O -> Deoxyuridine + Phosphate in the cytosol. 5 nucleotidase dUMP (EC 3.1.3.5), encoded by yfbR or umpG or yjjG.
- ATP + Deoxyuridine -> ADP + dUMP + H in the cytosol. deoxyuridine kinase ATPDeoxyuridine (EC 2.7.1.145, 2.7.1.21), encoded by tdk.
- dUMP + 5 10 Methylenetetrahydrofolate -> 7 8 Dihydrofolate + dTMP in the cytosol. thymidylate synthase (EC 2.1.1.45), encoded by thyA.
- ATP + dTMP <-> ADP + dTDP in the cytosol. dTMP kinase (EC 2.7.4.9), encoded by tmk.
- ATP + dTDP <-> ADP + dTTP in the cytosol. nucleoside diphosphate kinase ATPdTDP (EC 2.7.4.6), encoded by ndk or adk.
- dTTP + H2O -> dTMP + H + Diphosphate in the cytosol. Nucleoside triphosphate pyrophosphorylase dttp (EC 3.6.1.19, 3.6.1.9), encoded by nudI or mazG.
- dTMP + H2O -> Phosphate + Thymidine in the cytosol. 5 nucleotidase dTMP (EC 3.1.3.5), encoded by yfbR or umpG or yjjG.
- ATP + Thymidine -> ADP + dTMP + H in the cytosol. thymidine kinase ATPthymidine (EC 2.7.1.21), encoded by tdk.
- ATP + dUMP <-> ADP + dUDP in the cytosol. uridylate kinase dUMP (EC 2.7.4.13, 2.7.4.4, 2.7.4.9), encoded by pyrH.
- ATP + dUDP <-> ADP + dUTP in the cytosol. nucleoside diphosphate kinase ATPdUDP (EC 2.7.4.6), encoded by adk or ndk.
- dCTP + H2O -> dCMP + H + Diphosphate in the cytosol. Nucleoside triphosphate pyrophosphorylase dctp (EC 3.6.1.12, 3.6.1.65, 3.6.1.9), encoded by mazG or nudI or nudG.
- dCMP + H2O -> Deoxycytidine + Phosphate in the cytosol. 5 nucleotidase dCMP (EC 3.1.3.5), encoded by umpG or yfbR.
- Deoxycytidine + H + H2O -> Deoxyuridine + Ammonium in the cytosol. deoxycytidine deaminase (EC 3.5.4.14), encoded by cdd. Closed in the default model.
- CDP + glutaredoxin reduced -> dCDP + glutaredoxin oxidized + H2O in the cytosol. ribonucleoside diphosphate reductase CDP glutaredoxin, encoded by (grxD and (nrdE and nrdF)) or (grxB and (nrdE and nrdF)) or (grxA and (nrdE and nrdF)) or (grxC and (nrdE and nrdF)).
- CTP + H2O -> CMP + H + Diphosphate in the cytosol. Nucleoside triphosphate pyrophosphorylase ctp (EC 3.6.1.65, 3.6.1.8, 3.6.1.9), encoded by mazG or nudG.
- CTP + flavodoxin reduced -> dCTP + flavodoxin oxidized + H2O in the cytosol. ribonucleoside triphosphate reductase CTP flavodoxin, encoded by (fldB and nrdD) or (fldA and fpr and nrdD and nrdG) or (fldA and nrdD) or (fldB and fpr and nrdD and nrdG). Closed in the default model.
- P1 P4 Bis 5 guanosyl tetraphosphate + H2O -> 2 GDP + 2 H in the cytosol. Gp4G hydrolase, encoded by apaH.
- GTP + H + H2O -> Ammonium + XTP in the cytosol. GTP amine hydrolysis spontaneous, spontaneous (no gene).
- H2O + XTP -> H + Phosphate + XDP in the cytosol. nucleoside triphosphatase XTP (EC 3.6.1.15), encoded by yjjX.
- H2O + XTP -> H + Diphosphate + Xanthosine 5 phosphate in the cytosol. Nucleoside triphosphate pyrophosphorylase xtp (EC 3.6.1.19), encoded by rdgB.
- ATP + GDP <-> ADP + GTP in the cytosol. nucleoside diphosphate kinase ATPGDP (EC 2.7.4.6), encoded by adk or ndk.
- ATP + UDP <-> ADP + UTP in the cytosol. nucleoside diphosphate kinase ATPUDP (EC 2.7.4.6), encoded by adk or ndk.
- H2O + UTP -> H + Diphosphate + UMP in the cytosol. Nucleoside triphosphate pyrophosphorylase utp (EC 3.6.1.8, 3.6.1.9), encoded by mazG.
- flavodoxin reduced + UTP -> dUTP + flavodoxin oxidized + H2O in the cytosol. ribonucleoside triphosphate reductase UTP flavodoxin, encoded by (fldA and fpr and nrdD and nrdG) or (fldB and nrdD) or (fldA and nrdD) or (fldB and fpr and nrdD and nrdG). Closed in the default model.
- ATP + H + Nicotinate D ribonucleotide <-> Deamino NAD + Diphosphate in the cytosol. nicotinate nucleotide adenylyltransferase (EC 2.7.7.18), encoded by nadD.
- H2O + Xanthosine 5 phosphate -> Phosphate + Xanthosine in the periplasm. 5 nucleotidase XMP (EC 3.1.3.5), encoded by ushA or aphA.
- H2O + IMP -> Inosine + Phosphate in the periplasm. 5 nucleotidase IMP (EC 3.1.3.5), encoded by aphA or ushA.
- dIMP + H2O -> Deoxyinosine + Phosphate in the periplasm. 5 nucleotidase dIMP periplasm (EC 3.1.3.5), encoded by ushA or aphA.
- dUMP + H2O -> Deoxyuridine + Phosphate in the periplasm. 5 nucleotidase dUMP (EC 3.1.3.5), encoded by ushA or aphA.
- H2O + UMP -> Phosphate + Uridine in the periplasm. 5 nucleotidase UMP (EC 3.1.3.5), encoded by aphA or ushA.
- dCMP + H2O -> Deoxycytidine + Phosphate in the periplasm. 5 nucleotidase dCMP (EC 3.1.3.5), encoded by ushA or aphA.
- CMP + H2O -> Cytidine + Phosphate in the cytosol. 5 nucleotidase CMP (EC 3.1.3.5), encoded by umpG.
- Cytidine + H + H2O -> Ammonium + Uridine in the cytosol. cytidine deaminase (EC 3.5.4.5), encoded by cdd. Closed in the default model.
- Cytidine + GTP -> CMP + GDP + H in the cytosol. cytidine kinase GTP (EC 2.7.1.213, 2.7.1.48), encoded by udk.
- CMP + H2O -> Cytidine + Phosphate in the periplasm. 5 nucleotidase CMP (EC 3.1.3.5), encoded by aphA or ushA.
- dTMP + H2O -> Phosphate + Thymidine in the periplasm. 5 nucleotidase dTMP (EC 3.1.3.5), encoded by ushA or aphA.
- dAMP + H2O -> Deoxyadenosine + Phosphate in the periplasm. 5 nucleotidase dAMP (EC 3.1.3.5), encoded by aphA or ushA.
- AMP + H2O -> Adenosine + Phosphate in the cytosol. 5 nucleotidase AMP (EC 3.1.3.5), encoded by umpG.
- Adenosine + H + H2O -> Inosine + Ammonium in the cytosol. Adenosine deaminase (EC 3.5.4.4), encoded by add.
- Adenosine + ATP -> ADP + AMP + H in the cytosol. adenosine kinase (EC 2.7.1.20), encoded by adk.
- AMP + H2O -> Adenosine + Phosphate in the periplasm. 5 nucleotidase AMP (EC 3.1.3.5), encoded by ushA or aphA.
- dGMP + H2O -> Deoxyguanosine + Phosphate in the periplasm. 5 nucleotidase dGMP (EC 3.1.3.5), encoded by ushA or aphA.
- GMP + H2O -> Guanosine + Phosphate in the periplasm. 5 nucleotidase GMP (EC 3.1.3.5), encoded by aphA or ushA.
- ATP + H2O -> ADP + H + Phosphate in the cytosol. nucleoside triphosphatase ATP (EC 3.6.1.15), encoded by hscC or rsgA.
- GTP + H2O -> GDP + H + Phosphate in the cytosol. nucleoside triphosphatase GTP (EC 3.6.1.15), encoded by rsgA.
- GTP + H2O -> GDP + H + Phosphate in the periplasm. nucleoside triphosphatase GTP periplasm (EC 3.6.1.15), encoded by appA.
- GTP + H2O -> GMP + H + Diphosphate in the cytosol. Nucleoside triphosphate pyrophosphorylase gtp (EC 3.6.1.-, 3.6.1.8, 3.6.1.9), encoded by mutT or mazG.
- ATP + H2O -> AMP + H + Diphosphate in the cytosol. Nucleoside triphosphate pyrophosphorylase atp (EC 3.6.1.8, 3.6.1.9), encoded by mazG.
- GTP + H2O -> Guanosine + Inorganic triphosphate in the cytosol. Nucleoside triphosphate tripolyhydrolase (EC 3.1.5.1), encoded by dgt.
- ADP + Reduced thioredoxin -> dADP + H2O + Oxidized thioredoxin in the cytosol. ribonucleoside diphosphate reductase ADP (EC 1.17.4.1), encoded by ((nrdA and nrdB) and trxA) or ((nrdA and nrdB) and trxC).
- ATP + dAMP <-> ADP + dADP in the cytosol. deoxyadenylate kinase (EC 2.7.4.11), encoded by adk.
- ATP + dADP <-> ADP + dATP in the cytosol. nucleoside diphosphate kinase ATPdADP (EC 2.7.4.6), encoded by ndk or adk.
- dATP + H + H2O -> dITP + Ammonium in the cytosol. dATP amine hydrolysis spontaneous, spontaneous (no gene).
- dITP + H2O -> dIDP + H + Phosphate in the cytosol. nucleoside triphosphatase dITP (EC 3.6.1.15), encoded by yjjX.
- dITP + H2O -> dIMP + H + Diphosphate in the cytosol. Nucleoside triphosphate pyrophosphorylase ditp (EC 3.6.1.19), encoded by rdgB.
- dIMP + H2O -> Deoxyinosine + Phosphate in the cytosol. 5 nucleotidase dIMP (EC 3.1.3.5), encoded by yfbR or umpG.
- dATP + H2O -> dAMP + H + Diphosphate in the cytosol. Nucleoside triphosphate pyrophosphorylase datp (EC 3.6.1.19, 3.6.1.9), encoded by mazG or nudB.
- dAMP + H2O -> Deoxyadenosine + Phosphate in the cytosol. 5 nucleotidase dAMP (EC 3.1.3.5), encoded by yfbR or umpG.
- Deoxyadenosine + H + H2O -> Deoxyinosine + Ammonium in the cytosol. Deoxyadenosine deaminase (EC 3.5.4.4), encoded by add.
- ADP + glutaredoxin reduced -> dADP + glutaredoxin oxidized + H2O in the cytosol. ribonucleoside diphosphate reductase ADP glutaredoxin, encoded by (grxD and (nrdE and nrdF)) or (grxA and (nrdE and nrdF)) or (grxB and (nrdE and nrdF)) or (grxC and (nrdE and nrdF)).
- GDP + Reduced thioredoxin -> dGDP + H2O + Oxidized thioredoxin in the cytosol. ribonucleoside diphosphate reductase GDP (EC 1.17.4.1), encoded by ((nrdA and nrdB) and trxC) or ((nrdA and nrdB) and trxA).
- ATP + dGMP <-> ADP + dGDP in the cytosol. deoxyguanylate kinase dGMPATP (EC 2.7.4.8), encoded by gmk.
- ATP + dGDP <-> ADP + dGTP in the cytosol. nucleoside diphosphate kinase ATPdGDP (EC 2.7.4.6), encoded by ndk or adk.
- dGTP + H2O -> dGMP + H + Diphosphate in the cytosol. Nucleoside triphosphate pyrophosphorylase dgtp (EC 3.6.1.-, 3.6.1.19, 3.6.1.9), encoded by mazG or mutT.
- dGMP + H2O -> Deoxyguanosine + Phosphate in the cytosol. 5 nucleotidase dGMP (EC 3.1.3.5), encoded by yfbR or umpG.
- dGTP + H2O -> Deoxyguanosine + Inorganic triphosphate in the cytosol. Nucleoside triphosphate tripolyhydrolase (EC 3.1.5.1), encoded by dgt.
- GDP + glutaredoxin reduced -> dGDP + glutaredoxin oxidized + H2O in the cytosol. ribonucleoside diphosphate reductase GDP glutaredoxin, encoded by (grxC and (nrdE and nrdF)) or (grxB and (nrdE and nrdF)) or (grxD and (nrdE and nrdF)) or (grxA and (nrdE and nrdF)).
- Reduced thioredoxin + UDP -> dUDP + H2O + Oxidized thioredoxin in the cytosol. ribonucleoside diphosphate reductase UDP (EC 1.17.4.1), encoded by ((nrdA and nrdB) and trxC) or ((nrdA and nrdB) and trxA).
- glutaredoxin reduced + UDP -> dUDP + glutaredoxin oxidized + H2O in the cytosol. ribonucleoside diphosphate reductase UDP glutaredoxin, encoded by (grxB and (nrdE and nrdF)) or (grxC and (nrdE and nrdF)) or (grxD and (nrdE and nrdF)) or (grxA and (nrdE and nrdF)).
- ATP + flavodoxin reduced -> dATP + flavodoxin oxidized + H2O in the cytosol. ribonucleoside triphosphate reductase ATP flavodoxin, encoded by (fldB and fpr and nrdD and nrdG) or (fldB and nrdD) or (fldA and nrdD) or (fldA and fpr and nrdD and nrdG). Closed in the default model.
- flavodoxin reduced + GTP -> dGTP + flavodoxin oxidized + H2O in the cytosol. ribonucleoside triphosphate reductase GTP flavodoxin, encoded by (fldA and nrdD) or (fldB and nrdD) or (fldB and fpr and nrdD and nrdG) or (fldA and fpr and nrdD and nrdG). Closed in the default model.

Subsystem: Nucleotide Salvage Pathway